A compound

Properties
Formula: C11H8NO2SR

Reactions
ATP + Indolepyruvate + Peptidyl-carrier protein <=> ATP + Diphosphate + this compound (R13527, EC 6.4.1.12)
ATP + Indolepyruvate + this compound <=> ATP + Diphosphate + Didemethylasterriquinone D + Peptidyl-carrier protein (R13528, EC 6.4.1.12)

This compound is (Indol-3-yl)pyruvoyl-[peptidyl-carrier protein].
KEGG compound C23063
Also called: (Indol-3-yl)pyruvoyl-[pcp]

Comment
Generic compound in reaction hierarchy

Cross-references
PubChem: 513131714
